Pathway figure: Inhibition of Wnt/Beta-catenin signaling pathway by Wnt signaling pathway inhibitors
Paper: Inhibitors of the Wnt pathway in osteoporosis: A review of mechanisms of action and potential as therapeutic targets. Jiayi Song, et al. Biomol Biomed. 2025 Mar 1;25(3). PMC12010972, F2
Candidate Homo sapiens genes, from OCR of the figure and alias matching: SOST, DKK1, WIF1, LRP5, RUNX2, 100187907

Caption: Inhibition of Wnt/β-catenin signaling pathway by Wnt signaling pathway inhibitors. Inhibitors of the Wnt signaling pathway mainly include sclerostin, DKK1, WIF1, and SFRPs. Among them, sclerostin and DKK1 can competitively bind to the co-receptor LRP5/6 in the Wnt signaling pathway and inactivate it by regulating the transcription of downstream target genes. SFRPs and WIF1 can directly interact with Wnt ligands, thereby blocking their binding and subsequently inactivating the Wnt signaling pathway through regulation of the transcription of downstream target genes, ultimately leading to the occurrence and development of osteoporosis. SFRP: Secreted frizzled-related proteins; DKK1: Dickkopf-1; LRP5/6: Lipoprotein receptor-related protein 5/6; WIF1: WNT inhibitory factor 1
